sterol O-acyltransferase
Rhea reaction RHEA:59816

Enzyme classification: EC 2.3.1.26, sterol O-acyltransferase
Equation: a sterol + a long-chain fatty acyl-CoA = a long-chain 3-hydroxysterol ester + CoA
Left side:
- a sterol [sterol]: CHEBI:15889; formula C19H31OR, charge 0; SMILES *C1CCC2C3CCC4CC(O)CCC4(C)C3CCC12C
- a long-chain fatty acyl-CoA [long-chain fatty acyl-CoA(4−)]: CHEBI:83139; formula C22H31N7O17P3SR, charge -4; SMILES *C(=O)SCCNC(=O)CCNC(=O)[C@H](O)C(C)(C)COP(=O)([O-])OP(=O)([O-])OC[C@H]1O[C@@H](n2cnc3c(N)ncnc32)[C@H](O)[C@@H]1OP(=O)([O-])[O-]
Right side:
- a long-chain 3-hydroxysterol ester [long-chain 3-hydroxysterol ester]: CHEBI:232093; formula C20H30O2R2, charge 0; SMILES *C(=O)OC1CCC2(C)C(CCC3C4CCC(*)C4(C)CCC32)C1
- CoA [coenzyme A(4−)]: CHEBI:57287; formula C21H32N7O16P3S, charge -4; SMILES CC(C)(COP(=O)([O-])OP(=O)([O-])OC[C@H]1O[C@@H](n2cnc3c(N)ncnc32)[C@H](O)[C@@H]1OP(=O)([O-])[O-])[C@@H](O)C(=O)NCCC(=O)NCCS
Reaction SMILES (left to right): *C1CCC2C3CCC4CC(O)CCC4(C)C3CCC12C.*C(=O)SCCNC(=O)CCNC(=O)[C@H](O)C(C)(C)COP(=O)([O-])OP(=O)([O-])OC[C@H]1O[C@@H](N2C=NC3=C2N=CN=C3N)[C@H](O)[C@@H]1OP(=O)([O-])[O-]>>*C(=O)OC1CCC2(C)C(CCC3C4CCC(*)C4(C)CCC32)C1.CC(C)(COP(=O)([O-])OP(=O)([O-])OC[C@H]1O[C@@H](N2C=NC3=C2N=CN=C3N)[C@H](O)[C@@H]1OP(=O)([O-])[O-])[C@@H](O)C(=O)NCCC(=O)NCCS
Status: approved, chemically balanced.
Gene Ontology function: GO:0004772 sterol O-acyltransferase activity
Cross-references: MetaCyc RXN-20233; KEGG R12496

Enzymes curated in Swiss-Prot (10 proteins, 6 organisms):
- Homo sapiens (Human): SOAT2, Sterol O-acyltransferase 2 (O75908; physiological direction left-to-right; experimental; PMID:16647063, PMID:11294643); SOAT1, Sterol O-acyltransferase 1 (P35610; physiological direction left-to-right; experimental; PMID:16647063, PMID:18480028, PMID:32433613, PMID:32433614)
- Chlorocebus aethiops (Green monkey) (Cercopithecus aethiops): SOAT2, Sterol O-acyltransferase 2 (O77759; physiological direction left-to-right; by similarity); SOAT1, Sterol O-acyltransferase 1 (O77760; physiological direction left-to-right; by similarity)
- Cricetulus griseus (Chinese hamster) (Cricetulus barabensis griseus): SOAT1, Sterol O-acyltransferase 1 (Q60457; physiological direction left-to-right; by similarity)
- Macaca fascicularis (Crab-eating macaque) (Cynomolgus monkey): SOAT1, Sterol O-acyltransferase 1 (O77761; physiological direction left-to-right; by similarity)
- Mus musculus (Mouse): Soat2, Sterol O-acyltransferase 2 (O88908; physiological direction left-to-right; by similarity); Soat1, Sterol O-acyltransferase 1 (Q61263; physiological direction left-to-right; by similarity)
- Rattus norvegicus (Rat): Soat1, Sterol O-acyltransferase 1 (O70536; physiological direction left-to-right; by similarity); Soat2, Sterol O-acyltransferase 2 (Q7TQM4; physiological direction left-to-right; by similarity)

Literature: PMID:9857049, PMID:42927, PMID:389289, PMID:9020103, PMID:9717734, PMID:18480028
